zinc-activated ligand-gated ion channel
KEGG ortholog K16888
Symbol: ZACN

## Functional classification
KEGG Orthology (KO) > Brite Hierarchies > Protein families: signaling and cellular processes > Ion channels
Ion channels > Ligand-gated channels > Zinc-activated channel

## Genes in model organisms
Homo sapiens (human): ZACN

## Cross-references
GO: 0005230
TC: 1.A.9.2.4

## References
Davies PA et al. A novel class of ligand-gated ion channel is activated by Zn2+. J Biol Chem 278:712-7 (2003) PMID:12381728
